Phenylpropanoid metabolism: steps and enzymes across species

Class: Phenylpropanoid metabolism. Curated in 5 organisms.

Members:
- Monolignol oxidoreductase AtBBE-like 13 (EC 1.1.99.-), 1 protein: (E)-4-coumaroyl alcohol + A = (E)-4-coumaraldehyde + AH2; (E)-coniferol + A = (E)-coniferaldehyde + AH2; (E)-sinapyl alcohol + A = (E)-sinapaldehyde + AH2
- Xanthotoxin 5-hydroxylase CYP82C4 (EC 1.14.14.-, 1.14.14.164), 1 protein: fraxetin + reduced [NADPH--hemoprotein reductase] + O2 = sideretin (reduced form) + oxidized [NADPH--hemoprotein reductase] + H2O + H(+); xanthotoxin + reduced [NADPH--hemoprotein reductase] + O2 = 5-hydroxyxanthotoxin + oxidized [NADPH--hemoprotein reductase] + H2O + 2 H(+)
- Feruloyl CoA ortho-hydroxylase 1 (EC 1.14.11.61), 1 protein: (E)-feruloyl-CoA + 2-oxoglutarate + O2 = (E)-6-hydroxyferuloyl-CoA + succinate + CO2; (E)-6-hydroxyferuloyl-CoA = scopoletin + CoA
- Scopoletin 8-hydroxylase (EC 1.14.11.60), 1 protein: scopoletin + 2-oxoglutarate + O2 = fraxetin + succinate + CO2
- Bi-functional coumaroyl CoA and feruloyl CoA ortho-hydroxylase Diox1 (EC 1.14.11.61, 1.14.11.62), 1 protein: (E)-4-coumaroyl-CoA + 2-oxoglutarate + O2 = (E)-2,4-dihydroxycinnamoyl-CoA + succinate + CO2; (E)-feruloyl-CoA + 2-oxoglutarate + O2 = (E)-6-hydroxyferuloyl-CoA + succinate + CO2
- Bi-functional coumaroyl CoA and feruloyl CoA ortho-hydroxylase Diox2 (EC 1.14.11.61, 1.14.11.62), 1 protein: (E)-4-coumaroyl-CoA + 2-oxoglutarate + O2 = (E)-2,4-dihydroxycinnamoyl-CoA + succinate + CO2; (E)-feruloyl-CoA + 2-oxoglutarate + O2 = (E)-6-hydroxyferuloyl-CoA + succinate + CO2
- Bi-functional coumaroyl CoA and feruloyl CoA ortho-hydroxylase Diox4 (EC 1.14.11.61, 1.14.11.62), 1 protein: (E)-4-coumaroyl-CoA + 2-oxoglutarate + O2 = (E)-2,4-dihydroxycinnamoyl-CoA + succinate + CO2; (E)-feruloyl-CoA + 2-oxoglutarate + O2 = (E)-6-hydroxyferuloyl-CoA + succinate + CO2
- Feruloyl CoA ortho-hydroxylase F6H1-1 (EC 1.14.11.61), 1 protein: (E)-feruloyl-CoA + 2-oxoglutarate + O2 = (E)-6-hydroxyferuloyl-CoA + succinate + CO2
- Feruloyl CoA ortho-hydroxylase F6H1-2 (EC 1.14.11.61), 1 protein: (E)-feruloyl-CoA + 2-oxoglutarate + O2 = (E)-6-hydroxyferuloyl-CoA + succinate + CO2
- Feruloyl CoA ortho-hydroxylase F6H1-3 (EC 1.14.11.61), 1 protein: (E)-feruloyl-CoA + 2-oxoglutarate + O2 = (E)-6-hydroxyferuloyl-CoA + succinate + CO2
- Bi-functional coumaroyl CoA and feruloyl CoA ortho-hydroxylase F6H2-1-1 (EC 1.14.11.61, 1.14.11.62), 1 protein: (E)-4-coumaroyl-CoA + 2-oxoglutarate + O2 = (E)-2,4-dihydroxycinnamoyl-CoA + succinate + CO2; (E)-feruloyl-CoA + 2-oxoglutarate + O2 = (E)-6-hydroxyferuloyl-CoA + succinate + CO2
- Bi-functional coumaroyl CoA and feruloyl CoA ortho-hydroxylase F6H2-1-8 (EC 1.14.11.61, 1.14.11.62), 1 protein: (E)-4-coumaroyl-CoA + 2-oxoglutarate + O2 = (E)-2,4-dihydroxycinnamoyl-CoA + succinate + CO2; (E)-feruloyl-CoA + 2-oxoglutarate + O2 = (E)-6-hydroxyferuloyl-CoA + succinate + CO2
- Bi-functional coumaroyl CoA and feruloyl CoA ortho-hydroxylase F6H2-2-1 (EC 1.14.11.61, 1.14.11.62), 1 protein: (E)-4-coumaroyl-CoA + 2-oxoglutarate + O2 = (E)-2,4-dihydroxycinnamoyl-CoA + succinate + CO2; (E)-feruloyl-CoA + 2-oxoglutarate + O2 = (E)-6-hydroxyferuloyl-CoA + succinate + CO2
- Hydroxycinnamoyl-CoA:piscidic acid hydroxycinnamoyltransferase (EC 2.3.1.-), 1 protein: (2R,3S)-piscidate + (E)-4-coumaroyl-CoA = cimicifugate K + CoA; (2R,3S)-piscidate + (E)-caffeoyl-CoA = cimicifugate D + CoA; (2R,3S)-piscidate + (E)-sinapoyl-CoA = cimicifugate J + CoA; (2R,3S)-piscidate + (E)-feruloyl-CoA = cimicifugate E + CoA
- Hydroxycinnamoyltransferase (EC 2.3.1.-), 1 protein
